ROBO1: pathway-derived functional interactions
Reactome functional interaction network. Organism: Homo sapiens.

- ROBO1 acts on [activation] CDH2, CTNNA1, CTNNB1, CTNND1.
- ROBO1 acts on [catalysis] CDC42, RAC1.
- ROBO1 inhibits (-) [inhibition] RHOA.
- ROBO1 is acted on by [catalysis] USP33.
- ROBO1 is functionally linked, without direction, to [same complex, same reaction, shared input] MYO9B.
- ROBO1 is functionally linked, without direction, to [same complex, shared input] ABL1, ABL2, ARHGAP39, CAP1, CAP2, CLASP1, CLASP2, CXCL12, CXCR4, DCC, ENAH, EVL, FLRT3, NCK1, NCK2, NRP1, SLIT1, SLIT2, SLIT3, SOS1, SOS2, SRGAP1, SRGAP2, SRGAP3, VASP.
- ROBO1 is functionally linked, without direction, to [same complex] CABLES1.